One subsystem of iAT_PLT_636, a genome-scale metabolic model of Homo sapiens: 7 reactions and 1 gene.

- Acetyl-CoA + 9 H+ + 3 Malonyl CoA + 6 Nicotinamide adenine dinucleotide phosphate - reduced => 3 CO2 + 3 Coenzyme A + 3 H2O + 6 Nicotinamide adenine dinucleotide phosphate + Octanoyl-CoA (n-C8:0CoA) in the cytosol. Fatty acyl CoA synthase  n C80CoA   lumped reaction (EC 2.3.1.86), encoded by FASN.
- 3 H+ + Malonyl CoA + 2 Nicotinamide adenine dinucleotide phosphate - reduced + Octanoyl-CoA (n-C8:0CoA) => CO2 + Coenzyme A + Decanoyl-CoA (n-C10:0CoA) + H2O + 2 Nicotinamide adenine dinucleotide phosphate in the cytosol. Fatty acyl CoA synthase  n C100CoA (EC 2.3.1.86), encoded by FASN.
- Decanoyl-CoA (n-C10:0CoA) + 3 H+ + Malonyl CoA + 2 Nicotinamide adenine dinucleotide phosphate - reduced => CO2 + Coenzyme A + Dodecanoyl-CoA (n-C12:0CoA) + H2O + 2 Nicotinamide adenine dinucleotide phosphate in the cytosol. Fatty acyl CoA synthase  n C120CoA (EC 2.3.1.86), encoded by FASN.
- Dodecanoyl-CoA (n-C12:0CoA) + 3 H+ + Malonyl CoA + 2 Nicotinamide adenine dinucleotide phosphate - reduced => CO2 + Coenzyme A + H2O + 2 Nicotinamide adenine dinucleotide phosphate + Tetradecanoyl-CoA (n-C14:0CoA) in the cytosol. Fatty acyl CoA synthase  n C140CoA (EC 2.3.1.86), encoded by FASN.
- 3 H+ + Malonyl CoA + 2 Nicotinamide adenine dinucleotide phosphate - reduced + Tetradecanoyl-CoA (n-C14:0CoA) => CO2 + Coenzyme A + H2O + 2 Nicotinamide adenine dinucleotide phosphate + Palmitoyl-CoA (n-C16:0CoA) in the cytosol. Fatty acyl CoA synthase  n C160CoA (EC 2.3.1.86), encoded by FASN.
- 3 H+ + Malonyl CoA + 2 Nicotinamide adenine dinucleotide phosphate - reduced + Palmitoyl-CoA (n-C16:0CoA) => CO2 + Coenzyme A + H2O + 2 Nicotinamide adenine dinucleotide phosphate + Stearoyl-CoA (n-C18:0CoA) in the cytosol. Fatty acyl CoA synthase  n C180CoA (EC 2.3.1.86), encoded by FASN.
- Acetyl-CoA + 20 H+ + 7 Malonyl CoA + 14 Nicotinamide adenine dinucleotide phosphate - reduced => 7 CO2 + 8 Coenzyme A + 6 H2O + Hexadecanoate (n-C16:0) + 14 Nicotinamide adenine dinucleotide phosphate in the cytosol. B-ketoacyl synthetase (palmitate, n-C16:0) (EC 2.3.1.85, 2.3.1.41), encoded by FASN.

Subsystem: Fatty acid elongation